CFH
Type: protein
Organism: Homo sapiens
Identifier: P08603
Protein name: Complement factor H

Curated causal relations that act on it:
1. PTX3 (Pentraxin-related protein PTX3) up-regulates the activity of CFH by binding.
  Evidence (PMID 19050261; Homo sapiens): Our findings identify PTX3 as a unique FH ligand in that it can bind both of the two hot-spots of FH, namely SCR7 and SCR19-20 and indicate that PTX3 participates in the localization of functionally active FH. PTX3 binds FH without interfering with its complement inhibitory function. Therefore PTX3 may contribute to focusing FH regulatory action, prevent excessive complement activation, and thus exert an important function in the control of inflammation in response to tissue injury.
2. CFHR1 (Complement factor H-related protein 1) down-regulates the activity of CFH by binding.
  Evidence (PMID 27814381; in vitro): Finally, we have been able to establish that CFHR1 can sterically inhibit the interaction that CFH/CFHL-1 SCR1-4 makes with C3b. CFH regulates the alternative pathway of complement in both the fluid phase and on self-surfaces: It competes with complement factor B (CFB) for binding to C3b and C3(H2O) thereby blocking the formation of the pro-convertase complexes, C3bB and C3(H2O)B. It also accelerates the decay of any existing C3bBb or C3(H2O)Bb.  these data have allowed us to consolidate one possible model of CFHR1-mediated deregulation of CFH/CFHL-1 on an activating surface in which CFHR1 directly competes with or blocks both CFH-binding sites on C3b